Text mining of the figure suggests these Homo sapiens genes: MTHFR, ADO, SHMT1

Caption: Folate-mediated one-carbon metabolism. Folate-mediated one-carbon metabolism is required for the de novo synthesis of purines and thymidylate and for the remethylation of homocysteine to methionine. Mitochondrial-derived formate can enter the cytoplasm and function as a one-carbon donor through the conversion of THF to 10-formyl-THF. 5,10-Methylene-THF, which can be generated through the reduction of 10-formyl-THF or through the catalytic activity of SHMT1, provides the one-carbon units for the TS-catalyzed conversion of dUMP to thymidylate. It also serves as a substrate for methylene-THF reductase (MTHFR), which reduces 5,10-methylene-THF to ultimately form S-adenosylmethionine (AdoMet), the one-carbon donor in numerous cellular methylation reactions. De novo thymidylate biosynthesis also occurs in the nucleus through the SUMO-dependent import of the thymidylate synthesis pathway during S-phase. Hcy, homocysteine; DHF, dihydrofolate.
Paper: A UV-responsive Internal Ribosome Entry Site Enhances Serine Hydroxymethyltransferase 1 Expression for DNA Damage Repair. Jennifer T. Fox, et al. J Biol Chem. 2009 Nov 6;284(45):31097-31108. PMC2781509, F1
Pathway figure: Folate-mediated one-carbon metabolism
